oxophenylarsine
Homo sapiens, Comparative Toxicogenomics Database, MeSH C029341

Oxophenylarsine results in increased phosphorylation of protein:
- MAPK1, MAPK3, MAPK8, PRKCD (PMID 38865859)
- BCAR1, PTK2, PXN (PMID 10537051)
- MAPT (PMID 10737602)
- RPS6KB1 (PMID 16183647)

Oxophenylarsine affects the localization of protein:
- FYN, NOS3, PLCG1, PXN, SRC (PMID 9546377)
- NFKB1, RELA (PMID 25417048)
- STAT3 (PMID 10364193)

Oxophenylarsine results in decreased activity of protein:
- CACNA1H (PMID 18309285)
- IP6K1 (PMID 29042286)
- SLC25A5 (PMID 16787656)
- SOD2 (PMID 38865859)
- TGFB1 (PMID 31652400)

Oxophenylarsine results in increased expression of mRNA:
- HSP90AA1, HSPB1, IL1B, IL6, NLRP3 (PMID 37914412)

Oxophenylarsine results in increased expression of protein:
- HSP90AA1, NLRP3 (PMID 37914412)
- TNFRSF10B, TNFRSF25 (PMID 25417048)

Oxophenylarsine results in decreased phosphorylation of protein:
- AKT1, PDK1 (PMID 38865859)
- NFKBIA (PMID 25417048)

Oxophenylarsine results in increased cleavage of protein:
- CASP1, CASP3 (PMID 37914412)
- PARP1 (PMID 10515888)

Oxophenylarsine results in increased activity of protein:
- CASP3 (PMID 10515888)
- MARK1 (PMID 10737602)
- MTOR (PMID 16183647)

Oxophenylarsine results in decreased expression of protein:
- SIRT3, UHRF1 (PMID 38865859)

Interactions in context:
- Acetylcysteine inhibits the reaction [oxophenylarsine results in decreased phosphorylation of AKT1 protein] (PMID 38865859)
- baicalin inhibits the reaction [oxophenylarsine results in decreased phosphorylation of AKT1 protein] (PMID 38865859)
- Niacinamide inhibits the reaction [baicalin inhibits the reaction [oxophenylarsine results in decreased phosphorylation of AKT1 protein]] (PMID 38865859)
- oxophenylarsine inhibits the reaction [Tobacco Smoke Pollution analog results in increased phosphorylation of ATF2 protein] (PMID 26763395)
- Atropine inhibits the reaction [[oxotremorine M co-treated with Wortmannin] inhibits the reaction [oxophenylarsine results in increased phosphorylation of BCAR1 protein]] (PMID 10537051)
- [oxotremorine M co-treated with Wortmannin] inhibits the reaction [oxophenylarsine results in increased phosphorylation of BCAR1 protein] (PMID 10537051)
- SNX-5422 inhibits the reaction [oxophenylarsine results in increased cleavage of CASP1 protein] (PMID 37914412)
- tanespimycin inhibits the reaction [oxophenylarsine results in increased cleavage of CASP1 protein] (PMID 37914412)
- baicalin inhibits the reaction [oxophenylarsine results in increased cleavage of CASP3 protein] (PMID 38865859)
- SNX-5422 inhibits the reaction [oxophenylarsine results in increased cleavage of CASP3 protein] (PMID 37914412)
- tanespimycin inhibits the reaction [oxophenylarsine results in increased cleavage of CASP3 protein] (PMID 37914412)
- oxophenylarsine inhibits the reaction [IL3 protein results in decreased expression of CCR3 protein] (PMID 11544337)
- oxophenylarsine inhibits the reaction [CNTF protein affects the phosphorylation of and affects the activity of STAT1 protein] (PMID 11882386)
- oxophenylarsine inhibits the reaction [CNTF protein affects the phosphorylation of and affects the activity of STAT3 protein] (PMID 11882386)
- oxophenylarsine results in increased cleavage of and results in increased phosphorylation of ERBB4 protein (PMID 9685416)
- oxophenylarsine inhibits the reaction [Adenosine Triphosphate results in increased secretion of GH1 protein] (PMID 12471042)
- SNX-5422 inhibits the reaction [oxophenylarsine results in increased expression of HSP90AA1 protein] (PMID 37914412)
- tanespimycin inhibits the reaction [oxophenylarsine results in increased expression of HSP90AA1 protein] (PMID 37914412)
- oxophenylarsine inhibits the reaction [IL1B protein results in increased abundance of Hydrogen Peroxide] (PMID 10802230)
- oxophenylarsine inhibits the reaction [IL1B protein results in increased expression of PTGS2 mRNA] (PMID 9266823)
- oxophenylarsine results in decreased expression of and results in decreased activity of IL1B protein (PMID 10515888)
- oxophenylarsine inhibits the reaction [Tobacco Smoke Pollution analog results in increased expression of IL6 mRNA] (PMID 26763395)
- oxophenylarsine inhibits the reaction [Hydrogen Peroxide results in increased phosphorylation of MAPK1 protein] (PMID 12927602)
- oxophenylarsine inhibits the reaction [Hydrogen Peroxide results in increased phosphorylation of MAPK3 protein] (PMID 12927602)
- Acetylcysteine inhibits the reaction [oxophenylarsine results in increased phosphorylation of MAPK8 protein] (PMID 38865859)
- baicalin inhibits the reaction [oxophenylarsine results in increased phosphorylation of MAPK8 protein] (PMID 38865859)
- Niacinamide inhibits the reaction [baicalin inhibits the reaction [oxophenylarsine results in increased phosphorylation of MAPK8 protein]] (PMID 38865859)
- [oxophenylarsine results in increased activity of MARK1 protein] which results in increased phosphorylation of MAPT protein (PMID 10737602)
- Staurosporine inhibits the reaction [oxophenylarsine results in increased phosphorylation of MAPT protein] (PMID 10737602)
- Staurosporine inhibits the reaction [oxophenylarsine results in increased activity of MARK1 protein] (PMID 10737602)
- oxophenylarsine inhibits the reaction [Tetradecanoylphorbol Acetate results in increased expression of MMP2 protein] (PMID 10569804)
- oxophenylarsine inhibits the reaction [Tetradecanoylphorbol Acetate results in increased expression of MMP9 protein] (PMID 10569804)
- Dimercaprol inhibits the reaction [oxophenylarsine inhibits the reaction [MTOR protein binds to RPTOR protein]] (PMID 16183647)
- MTOR mutant form inhibits the reaction [oxophenylarsine results in increased phosphorylation of RPS6KB1 protein] (PMID 16183647)
- oxophenylarsine inhibits the reaction [MTOR protein binds to RPTOR protein] (PMID 16183647)
- [oxophenylarsine results in increased activity of MTOR protein] which results in increased phosphorylation of RPS6KB1 protein (PMID 16183647)
- oxophenylarsine promotes the reaction [Viper Venoms affects the localization of NFKB1 protein] (PMID 25417048)
- Viper Venoms promotes the reaction [oxophenylarsine affects the localization of NFKB1 protein] (PMID 25417048)
- oxophenylarsine promotes the reaction [Viper Venoms results in decreased phosphorylation of NFKBIA protein] (PMID 25417048)
- Viper Venoms promotes the reaction [oxophenylarsine results in decreased phosphorylation of NFKBIA protein] (PMID 25417048)
- SNX-5422 inhibits the reaction [oxophenylarsine results in increased expression of NLRP3 protein] (PMID 37914412)
- tanespimycin inhibits the reaction [oxophenylarsine results in increased expression of NLRP3 protein] (PMID 37914412)
- 2-(4-morpholinyl)-8-phenyl-4H-1-benzopyran-4-one inhibits the reaction [baicalin inhibits the reaction [oxophenylarsine results in increased cleavage of PARP1 protein]] (PMID 38865859)
- Acetylcysteine inhibits the reaction [oxophenylarsine results in increased cleavage of PARP1 protein] (PMID 38865859)
- baicalin inhibits the reaction [oxophenylarsine results in increased cleavage of PARP1 protein] (PMID 38865859)
- Niacinamide inhibits the reaction [baicalin inhibits the reaction [oxophenylarsine results in increased cleavage of PARP1 protein]] (PMID 38865859)
- baicalin inhibits the reaction [oxophenylarsine results in decreased phosphorylation of PDK1 protein] (PMID 38865859)
- Niacinamide inhibits the reaction [baicalin inhibits the reaction [oxophenylarsine results in decreased phosphorylation of PDK1 protein]] (PMID 38865859)
- oxophenylarsine inhibits the reaction [Tobacco Smoke Pollution analog results in increased expression of PLD1 mRNA] (PMID 26763395)
- oxophenylarsine inhibits the reaction [Tobacco Smoke Pollution analog results in increased phosphorylation of PLD1 protein] (PMID 26763395)
- oxophenylarsine results in increased sumoylation of and results in increased ubiquitination of and results in increased degradation of PML protein (PMID 28125064)
- oxophenylarsine results in increased sumoylation of and results in increased ubiquitination of and results in increased degradation of PML protein mutant form (PMID 28125064)
- baicalin inhibits the reaction [oxophenylarsine results in increased phosphorylation of PRKCD protein] (PMID 38865859)
- Atropine inhibits the reaction [oxotremorine M inhibits the reaction [[Wortmannin co-treated with oxophenylarsine] results in increased phosphorylation of PTK2 protein]] (PMID 10537051)
- [oxophenylarsine co-treated with oxotremorine M] results in increased phosphorylation of PTK2 protein (PMID 10537051)
- [oxophenylarsine co-treated with Tetradecanoylphorbol Acetate] results in decreased expression of PTK2 protein (PMID 10569804)
- oxotremorine M inhibits the reaction [[Wortmannin co-treated with oxophenylarsine] results in increased phosphorylation of PTK2 protein] (PMID 10537051)
- [Wortmannin co-treated with oxophenylarsine] results in increased phosphorylation of PTK2 protein (PMID 10537051)
- Atropine inhibits the reaction [[oxotremorine M co-treated with Wortmannin] inhibits the reaction [oxophenylarsine results in increased phosphorylation of PXN protein]] (PMID 10537051)
- [oxotremorine M co-treated with Wortmannin] inhibits the reaction [oxophenylarsine results in increased phosphorylation of PXN protein] (PMID 10537051)
- oxophenylarsine inhibits the reaction [Hydrogen Peroxide results in increased phosphorylation of RCAN1 protein] (PMID 12927602)
- oxophenylarsine promotes the reaction [Viper Venoms affects the localization of RELA protein] (PMID 25417048)
- Viper Venoms promotes the reaction [oxophenylarsine affects the localization of RELA protein] (PMID 25417048)
- 2-(4-morpholinyl)-8-phenyl-4H-1-benzopyran-4-one inhibits the reaction [oxophenylarsine results in increased phosphorylation of RPS6KB1 protein] (PMID 16183647)
- Dimercaprol inhibits the reaction [oxophenylarsine results in increased phosphorylation of RPS6KB1 protein] (PMID 16183647)
- oxophenylarsine inhibits the reaction [1,2-bis(2-aminophenoxy)ethane-N,N,N',N'-tetraacetic acid results in decreased phosphorylation of RPS6KB1 protein] (PMID 16183647)
- oxophenylarsine inhibits the reaction [antimycin results in decreased phosphorylation of RPS6KB1 protein] (PMID 16183647)
- oxophenylarsine inhibits the reaction [Deoxyglucose results in decreased phosphorylation of RPS6KB1 protein] (PMID 16183647)
- oxophenylarsine inhibits the reaction [Tosyllysine Chloromethyl Ketone results in decreased phosphorylation of RPS6KB1 protein] (PMID 16183647)
- RPTOR mutant form inhibits the reaction [oxophenylarsine results in increased phosphorylation of RPS6KB1 protein] (PMID 16183647)
- Sirolimus inhibits the reaction [oxophenylarsine results in increased phosphorylation of RPS6KB1 protein] (PMID 16183647)
- Acetylcysteine inhibits the reaction [oxophenylarsine results in decreased expression of SIRT3 protein] (PMID 38865859)
- baicalin inhibits the reaction [oxophenylarsine results in decreased expression of SIRT3 protein] (PMID 38865859)
- Niacinamide inhibits the reaction [baicalin inhibits the reaction [oxophenylarsine results in decreased expression of SIRT3 protein]] (PMID 38865859)
- oxophenylarsine inhibits the reaction [TGFB1 protein results in increased phosphorylation of SMAD3 protein] (PMID 31652400)
- baicalin inhibits the reaction [oxophenylarsine results in decreased activity of SOD2 protein] (PMID 38865859)
- Niacinamide inhibits the reaction [baicalin inhibits the reaction [oxophenylarsine results in decreased activity of SOD2 protein]] (PMID 38865859)
- Hydrogen Peroxide promotes the reaction [oxophenylarsine affects the localization of STAT3 protein] (PMID 10364193)
- oxophenylarsine promotes the reaction [Hydrogen Peroxide affects the localization of STAT3 protein] (PMID 10364193)
- oxophenylarsine inhibits the reaction [TNF protein results in increased abundance of Hydrogen Peroxide] (PMID 10802230)
- oxophenylarsine promotes the reaction [Viper Venoms results in increased expression of TNFRSF10B protein] (PMID 25417048)
- Viper Venoms promotes the reaction [oxophenylarsine results in increased expression of TNFRSF10B protein] (PMID 25417048)
- oxophenylarsine promotes the reaction [Viper Venoms results in increased expression of TNFRSF25 protein] (PMID 25417048)
- Viper Venoms promotes the reaction [oxophenylarsine results in increased expression of TNFRSF25 protein] (PMID 25417048)
- baicalin inhibits the reaction [oxophenylarsine results in decreased expression of UHRF1 protein] (PMID 38865859)

Effects on cell and tissue processes:
- oxophenylarsine results in increased apoptotic process, in Skin, Keratinocytes, Cell Line, Transformed (PMID 37914412)
- SNX-5422 inhibits the reaction [oxophenylarsine results in increased apoptotic process], in Skin, Keratinocytes, Cell Line, Transformed (PMID 37914412)
- tanespimycin inhibits the reaction [oxophenylarsine results in increased apoptotic process], in Skin, Keratinocytes, Cell Line, Transformed (PMID 37914412)
- oxophenylarsine results in decreased cell-cell adhesion, in HaCaT Cells (PMID 37914412)
- oxophenylarsine results in decreased cell-cell adhesion, in Skin, Keratinocytes, Cell Line, Transformed (PMID 37914412)
- SNX-5422 inhibits the reaction [oxophenylarsine results in decreased cell-cell adhesion], in HaCaT Cells (PMID 37914412)
- SNX-5422 inhibits the reaction [oxophenylarsine results in decreased cell-cell adhesion], in Skin, Keratinocytes, Cell Line, Transformed (PMID 37914412)
- tanespimycin inhibits the reaction [oxophenylarsine results in decreased cell-cell adhesion], in HaCaT Cells (PMID 37914412)
- tanespimycin inhibits the reaction [oxophenylarsine results in decreased cell-cell adhesion], in Skin, Keratinocytes, Cell Line, Transformed (PMID 37914412)
- (22R, 25R)-20alpha-spirost-5-en-3beta-yl hexanoate inhibits the reaction [[oxophenylarsine results in decreased activity of SLC25A5 protein] which results in increased cell death], in Cell Line, Tumor (PMID 16787656)
- [oxophenylarsine results in decreased activity of SLC25A5 protein] which results in increased cell death, in Cell Line, Tumor (PMID 16787656)
- 2-(4-morpholinyl)-8-phenyl-4H-1-benzopyran-4-one inhibits the reaction [baicalin inhibits the reaction [oxophenylarsine results in decreased cell population proliferation]], in HaCaT Cells (PMID 38865859)
- Acetylcysteine inhibits the reaction [oxophenylarsine results in decreased cell population proliferation], in HaCaT Cells (PMID 38865859)
- baicalin inhibits the reaction [oxophenylarsine results in decreased cell population proliferation], in HaCaT Cells (PMID 38865859)
- oxophenylarsine promotes the reaction [Viper Venoms results in decreased cell population proliferation], in Cervix Uteri, Cell Line, Tumor (PMID 25417048)
- oxophenylarsine results in decreased cell population proliferation, in Cervix Uteri, Cell Line, Tumor (PMID 25417048)
- oxophenylarsine results in decreased cell population proliferation, in HaCaT Cells (PMID 38865859)
- Viper Venoms promotes the reaction [oxophenylarsine results in decreased cell population proliferation], in Cervix Uteri, Cell Line, Tumor (PMID 25417048)
- 2-(4-morpholinyl)-8-phenyl-4H-1-benzopyran-4-one inhibits the reaction [baicalin inhibits the reaction [oxophenylarsine results in decreased cellular metabolic process]], in HaCaT Cells (PMID 38865859)
- baicalin inhibits the reaction [oxophenylarsine results in decreased cellular metabolic process], in HaCaT Cells (PMID 38865859)
- Niacinamide inhibits the reaction [baicalin inhibits the reaction [oxophenylarsine results in decreased cellular metabolic process]], in HaCaT Cells (PMID 38865859)
- oxophenylarsine results in decreased cellular metabolic process, in Embryo, Mammalian, Neural Stem Cells, Cells, Cultured (PMID 31652400)
- oxophenylarsine results in decreased cellular metabolic process, in HaCaT Cells (PMID 38865859)
- oxophenylarsine results in increased negative regulation of oxidoreductase activity, in Neural Stem Cells, Cell Line, Tumor (PMID 32662633)
- [oxophenylarsine results in increased negative regulation of oxidoreductase activity] which results in decreased protein disulfide isomerase activity, in Neural Stem Cells, Cell Line, Tumor (PMID 32662633)
- oxophenylarsine results in decreased plasma membrane organization, in HaCaT Cells (PMID 37914412)
- oxophenylarsine results in decreased plasma membrane organization, in Skin, Keratinocytes, Cell Line, Transformed (PMID 37914412)
- SNX-5422 inhibits the reaction [oxophenylarsine results in decreased plasma membrane organization], in HaCaT Cells (PMID 37914412)
- SNX-5422 inhibits the reaction [oxophenylarsine results in decreased plasma membrane organization], in Skin, Keratinocytes, Cell Line, Transformed (PMID 37914412)
- tanespimycin inhibits the reaction [oxophenylarsine results in decreased plasma membrane organization], in HaCaT Cells (PMID 37914412)
- tanespimycin inhibits the reaction [oxophenylarsine results in decreased plasma membrane organization], in Skin, Keratinocytes, Cell Line, Transformed (PMID 37914412)
- oxophenylarsine affects positive regulation of phagocytosis, in Monocytes, Cell Line (PMID 17958546)
- oxophenylarsine results in increased positive regulation of protein oligomerization, in HEK293 Cells (PMID 28125064)
- Acetylcysteine inhibits the reaction [[oxophenylarsine results in increased reactive oxygen species metabolic process] which results in increased abundance of Reactive Oxygen Species], in HaCaT Cells (PMID 38865859)
- baicalin inhibits the reaction [[oxophenylarsine results in increased reactive oxygen species metabolic process] which results in increased abundance of Reactive Oxygen Species], in HaCaT Cells (PMID 38865859)
- Niacinamide inhibits the reaction [baicalin inhibits the reaction [[oxophenylarsine results in increased reactive oxygen species metabolic process] which results in increased abundance of Reactive Oxygen Species]], in HaCaT Cells (PMID 38865859)
- oxophenylarsine results in increased reactive oxygen species metabolic process, in HaCaT Cells (PMID 38865859)
- [oxophenylarsine results in increased reactive oxygen species metabolic process] which results in increased abundance of Reactive Oxygen Species, in HaCaT Cells (PMID 38865859)
- 2-(4-morpholinyl)-8-phenyl-4H-1-benzopyran-4-one inhibits the reaction [baicalin inhibits the reaction [oxophenylarsine affects regulation of mitochondrial membrane potential]], in HaCaT Cells, Mitochondria (PMID 38865859)
- Acetylcysteine inhibits the reaction [oxophenylarsine affects regulation of mitochondrial membrane potential], in HaCaT Cells, Mitochondria (PMID 38865859)
- baicalin inhibits the reaction [oxophenylarsine affects regulation of mitochondrial membrane potential], in HaCaT Cells, Mitochondria (PMID 38865859)
- Niacinamide inhibits the reaction [baicalin inhibits the reaction [oxophenylarsine affects regulation of mitochondrial membrane potential]], in HaCaT Cells, Mitochondria (PMID 38865859)
- oxophenylarsine affects regulation of mitochondrial membrane potential, in HaCaT Cells, Mitochondria (PMID 38865859)
